chlorantranilipole
Homo sapiens, Comparative Toxicogenomics Database, MeSH C517733

Chlorantranilipole results in increased expression of mRNA:
- GPR18, SLC7A11 (PMID 25424538)

Effects on cell and tissue processes:
- chlorantranilipole results in increased triglyceride biosynthetic process, in Hep G2 Cells (PMID 30738135)
- [Palmitic Acid co-treated with chlorantranilipole] results in increased triglyceride biosynthetic process, in Hep G2 Cells (PMID 30738135)
